# Rag1-Rag2-Ku70-Ku80 protein-DNA complex

Organism: Mus musculus
Source: CORUM
Purification: anti bait coimmunoprecipitation
Reference: PMID 9094713

A stable complex is formed only in the presence of DNA and Rag1/2.

Subunits (5):
- Hmgb1 (high mobility group box 1): High mobility group protein B1
- Rag1 (recombination activating 1): V
- Rag2 (recombination activating gene 2): V
- Xrcc5 (X-ray repair complementing 5): X-ray repair cross-complementing protein 5 
- Xrcc6 (X-ray repair cross complementing 6): X-ray repair cross-complementing protein 6 

Functions: mitotic recombination; DNA binding; nucleus
